trans-cyclopropane-methoxy-meroacid-1-mycolate (cpd16988) in ModelSEED biochemistry

formula C87H171O4, charge -1, mass 1279.0

Formed in:
- H2O + carboxy hexacosanoyl-CoA + trans-cyclopropane-methoxy-meroacid-1-AMP <=> CoA + CO2 + AMP + trans-cyclopropane-methoxy-meroacid-1-mycolate (rxn13511)
Consumed in:
- trans-cyclopropane-methoxy-meroacid-1-mycolate <=> mycolate compounds (all) (rxn13501)
- H+ + Polyprenyl-mannose + trans-cyclopropane-methoxy-meroacid-1-mycolate <=> H2O + trans-cyclopropane-methoxy-meroacid-1-mycolate-ppm (rxn13524)